DNA integration
Organism: Homo sapiens
Source: UniProt keyword, keyword

Members (10):
1. 113, ERVK-10, ERVK-11, ERVK-19, ERVK-25, ERVK-6, ERVK-7, ERVK-8, HERVK, THAP9